MNXR173645: S-adenosyl-L-methionine:bacteriochlorophyllide-d C20-methyltransferase

Reaction: S-adenosyl-L-homocysteine + H(+) + Bacteriochlorophyllide c = S-adenosyl-L-methionine + Bacteriochlorophyllide d
Mass and charge balanced.
Compounds:
- S-adenosyl-L-homocysteine (MNXM1102167; chebi:57856), C14H20N6O5S, charge 0, SMILES NC1=NC=NC2=C1N=CN2[C@@H]1O[C@H](CSCC[C@H]([NH3+])C(=O)[O-])[C@@H](O)[C@H]1O
- H(+) (MNXM1; mnx:PROTON), H, charge 1, SMILES [H+]
- Bacteriochlorophyllide c (MNXM726551; seedM:cpd19431), C31H27MgN4O4*2, charge -1, SMILES [*]C1=C2/C=C3\N=C(/C=C4/C(C(C)O)=C(C)/C5=C(\C)C6=N/C(=C7/CC(=O)C1=C7N2[Mg]N45)[C@@H](CCC(=O)[O-])[C@@H]6C)C(C)=C3[*]
- S-adenosyl-L-methionine (MNXM1363767; chebi:59789), C15H23N6O5S, charge 1, SMILES C[S+](CC[C@H]([NH3+])C(=O)[O-])C[C@H]1O[C@@H](N2C=NC3=C2N=CN=C3N)[C@H](O)[C@@H]1O
- Bacteriochlorophyllide d (MNXM740730; seedM:cpd19430), C30H25MgN4O4*2, charge -1, SMILES [*]C1=C2/C=C3\N=C(/C=C4/C(C(C)O)=C(C)/C5=C/C6=N/C(=C7/CC(=O)C1=C7N2[Mg]N54)[C@@H](CCC(=O)[O-])[C@@H]6C)C(C)=C3[*]
EC numbers: 2.1.1.-

The same reaction in each source database:
- ModelSEED rxn15933 (S-adenosyl-L-methionine:bacteriochlorophyllide-d C20-methyltransferase; R09063): S-Adenosyl-L-methionine + Bacteriochlorophyllide d = S-Adenosyl-homocysteine + H+ + Bacteriochlorophyllide c
